Reaction: 2,4-Dinitrotoluene + 3 NADH + 3 H+ <=> 2-Amino-4-nitrotoluene + 3 NAD+ + 2 H2O
KEGG reaction R09231

## Equation
2,4-Dinitrotoluene + 3 NADH + 3 H+ <=> 2-Amino-4-nitrotoluene + 3 NAD+ + 2 H2O

## Compounds
  H2O (C00001, H2O)
  NAD+ (C00003, C21H28N7O14P2)
  NADH (C00004, C21H29N7O14P2)
  H+ (C00080, H)
  2,4-Dinitrotoluene (C11006, C7H6N2O4)
  2-Amino-4-nitrotoluene (C16398, C7H8N2O2)

## Substrate-product pairs
  NAD+ / NADH (RC00001)
  2,4-Dinitrotoluene / 2-Amino-4-nitrotoluene (RC01333)

## Pathways
  Nitrotoluene degradation (map00633)
  Microbial metabolism in diverse environments (map01120)

## Enzymes
  (EC 1.7.1.-)

## Comment
  NADH nitroreductase
